IgG receptor FcRn large subunit p51
KEGG ortholog K24019
Symbol: FCGRT

Functional classification
- KEGG Orthology (KO) > Brite Hierarchies > Protein families: genetic information processing > Membrane trafficking
- Membrane trafficking > Endocytosis > Phagocytosis > Fc receptors

Genes in model organisms
- Homo sapiens (human): FCGRT
- Mus musculus (house mouse): Fcgrt
- Rattus norvegicus (rat): Fcgrt

Cross-references
- GO: 0030881

References
- Story CM et al. A major histocompatibility complex class I-like Fc receptor cloned from human placenta: possible role in transfer of immunoglobulin G from mother to fetus. J Exp Med 180:2377-81 (1994) PMID:7964511
